3-chlorophenol
Homo sapiens, Comparative Toxicogenomics Database, MeSH C030682

3-chlorophenol results in increased expression of mRNA:
- CCL11, CCL20, CCR2, IFNG, IL21, IL9, UGT1A10, XCL2, XRCC4 (PMID 18486366)

3-chlorophenol results in decreased expression of mRNA:
- CCR5 (PMID 18486366)

3-chlorophenol results in decreased activity of protein:
- SULT1A1 (PMID 39855580)
